Ligand: fibatuzumab
Type: antibody

Targets:
EPH receptor A3 [Epha3] (antibody, binding, selective; pKd 9.0; mouse)
EPH receptor A3 [EPHA3] (antibody, binding, selective; pKd 9.0; human)